Integrative analysis of pathway features and the associated metabolites
Novel personalized pathway-based metabolomics models reveal key metabolic pathways for breast cancer diagnosis. Sijia Huang, et al. Genome Med. 2016;8:34. PMC4818393, Fig. 4

Integrative analysis of pathway features and the associated metabolites. The key pathways and their intersections crucial for breast cancer diagnosis. Metabolites and enzymes are represented with nodes of different shapes and colors, and their relationships are represented by edges

Automatic matches of the figure's words to Homo sapiens gene names (unchecked): ALDOA, TH, CTH
